betaine-aldehyde dehydrogenase
KEGG ortholog K00130
Symbol: betB, gbsA
EC: 1.2.1.8

[Reactions catalysed]
- Betaine aldehyde + NAD+ + H2O <=> Betaine + NADH + 2 H+ (R02565)
- Betaine aldehyde + NADP+ + H2O <=> Betaine + NADPH + 2 H+ (R02566)

[Pathways]
- Glycine, serine and threonine metabolism (map00260)
- One carbon pool by folate (map00670)
- Metabolic pathways (map01100)

[Modules]
- Betaine biosynthesis, choline => betaine (M00555)

[Functional classification]
- Enzymes > 1. Oxidoreductases > 1.2  Acting on the aldehyde or oxo group of donors > 1.2.1  With NAD+ or NADP+ as acceptor > 1.2.1.8  betaine-aldehyde dehydrogenase

[Genes in model organisms]
- Arabidopsis thaliana (thale cress): ALDH10A8, ALDH10A9
- Escherichia coli K-12 MG1655: betB
- Bacillus subtilis subsp. subtilis 168: gbsA
- Schizosaccharomyces pombe (fission yeast): atd3
- Oryza sativa japonica (Japanese rice): BADH, BADH2
- Pseudomonas aeruginosa PAO1: PA3504, betB

[Cross-references]
- COG: COG1012
- GO: 0008802

[References]
- Boyd LA et al. Characterization of an Escherichia coli gene encoding betaine aldehyde dehydrogenase (BADH): structural similarity to mammalian ALDHs and a plant BADH. Gene 103:45-52 (1991) PMID:1879697
